Pathway figure: Figure 3.Effect of CDK4 and CDK6 inhibition upon tumour cell-intrinsic and -extrinsic signalling pathways
Paper: Targeting cyclin-dependent kinases 4 and 6 in cancer. Shom Goel, et al. Nat Rev Cancer. ;22(6):356-372. PMC9149100, F7
Candidate Homo sapiens genes, from OCR of the figure and alias matching: CDK4, CDK2, RICTOR, MTOR, CDK6, TSC2, RHEB

Caption: a, Inhibition of cyclin-dependent kinase 4 (CDK4) and CDK6 (CDK4/6) activity induces rewiring of multiple interconnected kinase circuits in tumour cells. First, blocking CDK4/6 inhibits RB phosphorylation (1), thereby preventing E2F-mediated cell cycle progression. However, multiple mechanisms may counteract these effects. For example, decreased phosphorylated-RB levels also lead to enhanced AKT phosphorylation by mTORC complex 2 (mTORC2) (2), which can stimulate cell survival mechanisms. Similarly, decreased CDK4/6 activity can down-regulate mTORC1 signalling via enhanced tuberous sclerosis 2 (TSC2) activity (3), which may lead to loss of negative-feedback regulation of receptor tyrosine kinase (RTK) signalling (4), resulting in up-regulated upstream PI3K–AKT pathway activity. In addition, compensatory CDK2-mediated RB phosphorylation (5) can stimulate cell cycle progression in the absence of CDK4/6 signalling. b, CDK4/6 inhibitors promote tumour cell immunogenicity via multiple mechanisms: (i) Metabolic stress and increased production of reactive oxygen species (ROS) up-regulate secretion of inflammatory chemokines CC-chemokine ligand 5 (CCL5), CXC-chemokine ligand 9 (CXCL9) and CXCL10; (ii) hypomethylation and therefore expression of endogenous retroviruses (ERVs) induces a double-stranded RNA (dsRNA) response, which leads to increased expression and secretion of type III interferon (IFN), activation of Janus kinase (JAK)–signal transducer and activator of transcription (STAT) signalling, enhanced IFN-driven gene expression, and up-regulation of major histocompatibility complex (MHC) class I expression; and (iii) chromatin remodelling facilitates IFN-mediated expression of interferon-responsive genes. 4EBP1; eukaryotic translation initiation factor 4E binding protein 1; IFNLR1, interferon λ receptor 1; IL-10RB, interleukin-10 receptor subunit β; S6K, S6 kinase; TF, transcription factor.
